Caption: The subcellular location of genes in the canonical pathway, termed as “Signaling by Rho Family GTPases”, as determined via IPA analysis to compare transcriptomes in the APs of pre- and post-ovulation heifers. Note that the IPA software shows gene names as normal font and not italics. The solid lines and dotted line indicate direct or indirect biological relationship between genes, respectively. The bold grey lines indicate the border between the extracellular space, cytoplasm, and nucleus. The purple indicates the upregulated genes identified in this experiment. This figure includes the results of molecule activity predictor (MAP), and the predicted stimulated genes are shown in orange, and the predicted inhibited genes are shown in blue. In total, 236 genes constituted the canonical pathway, and 9 of these genes (ACTA2, CDH10, ELK1, GNA14, LIMK1, LIMK2, RHOC, SEPT5, and WIPF1) were identified in the bovine APs used in this study. In this figure, F-actin represents ACTA2, Cadherin represents CDH10, Gα represents GNA14, LIMK represents both LIMK1 and LIMK2, Rho represents RHOC, Septin5 represents SEPT5, and WIP represents WIPF1.
Paper: Deep sequencing of the transcriptome in the anterior pituitary of heifers before and after ovulation. Kiran PANDEY, et al. J Vet Med Sci. 2017 Jun;79(6):1003-1012. PMC5487774, Fig. 2
Pathway figure: Subcellular location of genes in the canonical pathway, termed as “Signaling by Rho Family GTPases”, as determined via IPA analysis to compare transcriptomes in the APs of pre- and post-ovulation heifers
